Fap (MGI:MGI:109608)
Organism: Mus musculus
Type: Gene Ontology causal activity model

Annotated activities:
- Fap has peptidase activity [GO_REF:0000008]
Other statements:
- Fap (located in apical part of cell (part of epithelial cell; part of trunk somite)) [PMID 24038871]
- Fap (located in basal part of cell (part of epithelial cell; part of trunk somite)) [PMID 24038871]